# Macrocyclic archaeol phospholipid
KEGG compound C22639

Properties
- Formula: C43H86O6PR

Reactions
- 2,3-Bis-(O-phytanyl)-sn-glycero-phospholipid + 2 S-Adenosyl-L-methionine + Reduced acceptor <=> Macrocyclic archaeol phospholipid + 2 L-Methionine + 2 5'-Deoxyadenosine + Acceptor (R13131, EC 1.21.98.5)

Comment
- Generic compound in reaction hierarchy

Cross-references
- PubChem: 497619998
